Organism: Homo sapiens
Source: CORUM
Cell line: HEK293 cells
Purification: coimmunoprecipitation
Reference: PMID 11278756

Subunits (3):
- EGR1 (early growth response 1): Early growth response protein 1
- EP300 (EP300 lysine acetyltransferase): Histone acetyltransferase p300
- VDR (vitamin D receptor): Vitamin D3 receptor

Complex: EGR1-EP300-VDR complex
Functions: nucleus; cellular response to hormone stimulus; positive regulation of apoptotic process; positive regulation of DNA-templated transcription
Disease: Vitamin D induces apoptosis in gastric cancer cells through PTEN upregulation via vitamin D receptor (VDR).
Drugs: Using RT-PCR experiments in HEK293 cells, it was shown that vitamin D3 increases the transactivation activity of the EGR1-EP300-VDR complex (PMID: 11278756).
